Curated chemical-gene interactions, Comparative Toxicogenomics Database
Organism: organism not stated

Interactions in context:
- the compound binds to and results in decreased activity of FLT1 protein (PMID 21559248)
- the compound binds to and results in decreased activity of FLT4 protein (PMID 21559248)
- the compound binds to and results in decreased activity of KDR protein (PMID 21559248)
- the compound binds to and results in decreased activity of KIT protein (PMID 21559248)

Compound: imetelstat (MeSH C519562)
